Compound: 1D-myo-Inositol 1,3,4-trisphosphate
KEGG compound C01243
Also called: D-myo-Inositol 1,3,4-trisphosphate; Inositol 1,3,4-trisphosphate

## Properties
* Formula: C6H15O15P3
* Exact mass: 419.9624
* Mol weight: 420.10

## Reactions
* 1D-myo-Inositol 1,3,4-trisphosphate + H2O <=> D-myo-Inositol 3,4-bisphosphate + Orthophosphate (R03427, EC 3.1.3.57)
* ATP + 1D-myo-Inositol 1,3,4-trisphosphate <=> ADP + 1D-myo-Inositol 1,3,4,5-tetrakisphosphate (R03428, EC 2.7.1.159)
* ATP + 1D-myo-Inositol 1,3,4-trisphosphate <=> ADP + 1D-myo-Inositol 1,3,4,6-tetrakisphosphate (R03429, EC 2.7.1.159)
* 1D-myo-Inositol 1,3,4,5-tetrakisphosphate + H2O <=> 1D-myo-Inositol 1,3,4-trisphosphate + Orthophosphate (R03430, EC 3.1.3.56)
* 1D-myo-Inositol 1,3,4-trisphosphate + H2O <=> D-myo-Inositol 1,3-bisphosphate + Orthophosphate (R10950, EC 3.1.3.66)

## Pathways
* Inositol phosphate metabolism (map00562)
* Metabolic pathways (map01100)
* Phosphatidylinositol signaling system (map04070)

## Modules
* Inositol phosphate metabolism, Ins(1,3,4,5)P4 => Ins(1,3,4)P3 => myo-inositol (M00131)
* Inositol phosphate metabolism, Ins(1,3,4)P3 => phytate (M00132)

## Cross-references
* PubChem: 4464
* ChEBI: 18228
* PDB-CCD: I3S[PDBj]
* J-GLOBAL: J386.725K
